Syde1 (MGI:MGI:1918959)
GO-CAM causal activity model. Organism: Mus musculus.

Annotated activities:
- Syde1 has GTPase activator activity [direct assay, sequence orthology: PMID 23791195, PMID 27917469]
- Syde1 has GTPase regulator activity [sequence orthology: PMID 27917469]
- Syde1 acts causally upstream of or within regulation of Ras protein signal transduction [mutant phenotype: PMID 27917469]
- Syde1 acts causally upstream of or within synaptonemal complex assembly [mutant phenotype: PMID 23791195]
- Syde1 acts causally upstream of or within actin cytoskeleton organization [sequence orthology: PMID 27917469]
- Syde1 acts causally upstream of or within cell migration [sequence orthology: PMID 27917469]
- Syde1 acts causally upstream of or within labyrinthine layer development [mutant phenotype: PMID 27917469]
- Syde1 acts causally upstream of or within positive regulation of synaptic transmission [mutant phenotype: PMID 23791195]
- Syde1 acts causally upstream of or within labyrinthine layer blood vessel development [mutant phenotype: PMID 27917469]
- Syde1 has protein binding; input Stxbp1 [physical interaction: PMID 23791195]
- Syde1 has protein binding; input Ppfia2 [physical interaction: PMID 23791195]
- Syde1 has protein-containing complex binding [direct assay: PMID 23791195]
- Syde1 has vesicle docking activity; causally upstream of or within vesicle fusion [mutant phenotype: PMID 23791195]
Other statements:
- Syde1 (located in cerebellar mossy fiber) [direct assay: PMID 23791195]
- Syde1 (located in cytosol) [direct assay: PMID 23791195]
- Syde1 (located in synaptic membrane) [direct assay: PMID 23791195]